Ortholog: niddamycin polyketide synthase 4/5
KEGG ortholog K16374
Symbol: nidA4_5

Pathways
Type I polyketide structures (map01052)

Functional classification
KEGG Orthology (KO) > Brite Hierarchies > Protein families: metabolism > Polyketide biosynthesis proteins
Polyketide biosynthesis proteins > Polyketide synthase (PKS) > Modular type I PKS > cis-AT PKS > Niddamycin PKS

References
Kakavas SJ et al. Identification and characterization of the niddamycin polyketide synthase genes from Streptomyces caelestis. J Bacteriol 179:7515-22 (1997) PMID:9393718
